MNXR115169: beta-galactoside alpha-2,3-sialyltransferase

Reaction: CMP (MNXM1103302) + H(+) (MNXM1) + a sialyl-T-antigen (MNXM91330) = CMP-N-acetyl-beta-neuraminate (MNXM1103953) + core 1 (MNXM730672)
Mass and charge balanced.
Compounds:
- CMP (MNXM1103302; chebi:60377), C9H12N3O8P, charge -2, SMILES NC1=NC(=O)N([C@@H]2O[C@H](COP(=O)([O-])[O-])[C@@H](O)[C@H]2O)C=C1
- H(+) (MNXM1; mnx:PROTON), H, charge 1, SMILES [H+]
- a sialyl-T-antigen (MNXM91330; metacycM:ALPHA-N-ACETYLNEURAMINYL-ETCETERA-GALACT), C28H43N3O20*3, charge -1, SMILES [*]N[C@H](C([*])=O)C([*])O[C@H]1O[C@H](CO)[C@H](O)[C@H](O[C@@H]2O[C@H](CO)[C@H](O)[C@H](O[C@]3(C(=O)[O-])C[C@H](O)[C@@H](NC(C)=O)[C@H]([C@H](O)[C@H](O)CO)O3)[C@H]2O)[C@H]1NC(C)=O
- CMP-N-acetyl-beta-neuraminate (MNXM1103953; chebi:57812), C20H29N4O16P, charge -2, SMILES CC(=O)N[C@H]1[C@H]([C@H](O)[C@H](O)CO)O[C@](OP(=O)([O-])OC[C@H]2O[C@@H](N3C=CC(N)=NC3=O)[C@H](O)[C@@H]2O)(C(=O)[O-])C[C@@H]1O
- core 1 (MNXM730672; metacycM:Core1), C17H27N2O12*3, charge 0, SMILES [*]N[C@H](C([*])=O)C([*])O[C@H]1O[C@H](CO)[C@H](O)[C@H](O[C@@H]2O[C@H](CO)[C@H](O)[C@H](O)[C@H]2O)[C@H]1NC(C)=O
EC numbers: 2.4.3.4 (beta-galactoside alpha-2,3-sialyltransferase)

The same reaction in each source database:
- MetaCyc 2.4.99.4-RXN: CMP-N-acetyl-beta-neuraminate + core 1 => a sialyl-T-antigen + CMP + H+
